A compound

[Properties]
Formula: C2H4Br2
Exact mass: 185.8680
Mol weight: 187.86

[Reactions]
this compound + NADPH + Oxygen + H+ <=> 2-Bromoacetaldehyde + NADP+ + H2O + Hydrobromic acid (R07112, EC 1.14.14.-)
this compound + Glutathione + H+ <=> Glutathione episulfonium ion + 2 Hydrobromic acid (R07113, EC 2.5.1.18)

[Pathways]
Metabolism of xenobiotics by cytochrome P450 (map00980)

The compound described above: 1,2-Dibromoethane
KEGG compound C11088
Also called: Ethylene dibromide

[Cross-references]
CAS: 106-93-4
PubChem: 13270
ChEBI: 28534
J-GLOBAL: J4.038J
